Organism: Homo sapiens
Assembly: Heterotetramer

Components:
- GRIK3 (Glutamate receptor ionotropic, kainate 3, UniProt Q13003), 3 copies
- GRIK5 (Glutamate receptor ionotropic, kainate 5, UniProt Q16478), 3 copies

Evidence: biological system reconstruction evidence based on orthology evidence used in manual assertion (ECO:0005544)
References: PMID 34706237

Complex: GLUK3-GLUK5 glutamate ionotropic kainate-type receptor complex
Complex Portal accession: CPX-8521
Also called: Glutamate receptor complex; KAR receptor complex; GRIK3/5 receptor complex; GluK3/K5 receptor complex

An ionotropic glutamate receptor which localizes either post-synaptically to drive synaptic depolarization or pre-synaptically to regulate neurotransmitter release. Belonging to the kainate-type glutamate receptors (KARs) sub-family, GluKs are ligand-gated cation channels activated by the neurotransmitter l-glutamate. GluKs play complex roles in neural development and CNS function.

Properties: Binding to L-glutamate results in a conformational change which leads to the opening of the cation channel. This causes the conversion of a chemical signal into an electrical impulse and an influx of calcium and sodium ions, leading to membrane depolarization. The receptor then desensitizes rapidly and enters a transient inactive state, characterized by the presence of the bound agonist. GLUK5 is an obligate heterotetramer which requires GluKs 1-3 to reach the neuronal surface. GLUK3-GLUK5 tetramers may form in a combination of a 2:2, 3:1 or 1:3 stoichiometry.

Gene Ontology: kainate selective glutamate receptor complex (GO:0032983); glutamate binding (GO:0016595); glutamatergic synapse (GO:0098978); glutamate receptor signaling pathway (GO:0007215); kainate selective glutamate receptor activity (GO:0015277)